RHEA:21244: 8-hydroxyfuranocoumarin 8-O-methyltransferase

Enzyme classification: EC 2.1.1.70, 8-hydroxyfuranocoumarin 8-O-methyltransferase
Equation: an 8-hydroxyfurocoumarin + S-adenosyl-L-methionine = an 8-methoxyfurocoumarin + S-adenosyl-L-homocysteine + H(+)
Left side:
- an 8-hydroxyfurocoumarin [8-hydroxyfurocoumarin]: CHEBI:52025; formula C11HO4R5, charge 0; SMILES [1*]c1oc2c(O)c3oc(=O)c([5*])c([4*])c3c([3*])c2c1[2*]
- S-adenosyl-L-methionine [S-adenosyl-L-methionine zwitterion]: CHEBI:59789; formula C15H23N6O5S, charge 1; SMILES C[S+](CC[C@H]([NH3+])C(=O)[O-])C[C@H]1O[C@@H](n2cnc3c(N)ncnc32)[C@H](O)[C@@H]1O
Right side:
- an 8-methoxyfurocoumarin [8-methoxyfurocoumarin]: CHEBI:52028; formula C12H3O4R5, charge 0; SMILES [1*]c1oc2c(OC)c3oc(=O)c([5*])c([4*])c3c([3*])c2c1[2*]
- S-adenosyl-L-homocysteine [S-adenosyl-L-homocysteine zwitterion]: CHEBI:57856; formula C14H20N6O5S, charge 0; SMILES Nc1ncnc2c1ncn2[C@@H]1O[C@H](CSCC[C@H]([NH3+])C(=O)[O-])[C@@H](O)[C@H]1O
- H(+) [hydron]: CHEBI:15378; formula H, charge 1; SMILES [H+]
Reaction SMILES (left to right): [1*]C1=C([2*])C2=C(O1)C(O)=C1OC(=O)C([5*])=C([4*])C1=C2[3*].C[S+](CC[C@H]([NH3+])C(=O)[O-])C[C@H]1O[C@@H](N2C=NC3=C2N=CN=C3N)[C@H](O)[C@@H]1O>>[1*]C1=C([2*])C2=C(O1)C(OC)=C1OC(=O)C([5*])=C([4*])C1=C2[3*].NC1=NC=NC2=C1N=CN2[C@@H]1O[C@H](CSCC[C@H]([NH3+])C(=O)[O-])[C@@H](O)[C@H]1O.[H+]
Status: approved, chemically balanced.
Cross-references: MetaCyc 2.1.1.70-RXN; KEGG R02982
General form of 1 reaction(s):
- xanthotoxol + S-adenosyl-L-methionine = xanthotoxin + S-adenosyl-L-homocysteine + H(+) (RHEA:17901)

Literature: PMID:156999, PMID:15009205, PMID:28084
